MNXR153926: 3-hydroxyacyl-[acyl-carrier-protein] dehydratase (n-C16:0)

Reaction: R-3-hydroxypalmitoyl-acyl-carrierprotein- (MNXM1091823) = trans-Hexadec-2-enoyl-[acp] (MNXM728711) + H2O (WATER)
Not balanced or not checked.
Compounds:
- R-3-hydroxypalmitoyl-acyl-carrierprotein- (MNXM1091823; biggM:3hpaACP)
- trans-Hexadec-2-enoyl-[acp] (MNXM728711; chebi:10729), C16H29OS*, charge 0, SMILES [*]SC(=O)/C=C/CCCCCCCCCCCCC
- H2O (WATER; mnx:WATER), H2O, charge 0, SMILES [H]O[H]

The same reaction in each source database:
- BiGG 3HAD160_2 (3-hydroxyacyl-[acyl-carrier-protein] dehydratase (n-C16:0)): H2O H2O + Trans-Hexadec-2-enoyl-[acyl-carrier protein] = R-3-hydroxypalmitoyl-acyl-carrierprotein-
